Reaction pattern (SMIRKS) and its reactant and product patterns
[#6:6]([H])([H])([H])-[#6:1]([H])(-[#6:7]([H])([H])([H]))-[#7+](-[#8-])=O
[#6:6]([H])([H])([H])-[#6:1](-[#6:7]([H])([H])([H]))=O

Rule 2-Nitropropane + primary Nitroalkane > Acetone + Nitrite + Aldehyde + Nitrite: [#6:6]([H])([H])([H])-[#6:1]([H])(-[#6:7]([H])([H])([H]))-[#7+](-[#8-])=O>>[#6:6]([H])([H])([H])-[#6:1](-[#6:7]([H])([H])([H]))=O